RSP5-BUL2 ubiquitin ligase complex
Organism: Saccharomyces cerevisiae S288C
Complex Portal accession: CPX-2923

Ubiquitin ligase complex. Polyubiquinates plasma membrane transporters and permeases, required for their endocytosis and subsequent degradation in the vacuole. BUL2 binds to the target protein, enabling ubiquitylation by RSP5. Phosphorylation of BUL2 results in binding to 14-3-3 proteins, protecting the permeases from down-regulation. Appears to be redundant with the BUL1:RSP5 complex (CPX-2921).

Gene Ontology: ubiquitin-ubiquitin ligase activity (GO:0034450); ubiquitin-dependent protein catabolic process via the multivesicular body sorting pathway (GO:0043162); positive regulation of ubiquitin-dependent endocytosis (GO:2000397); RSP5-BUL ubiquitin ligase complex (GO:1990306)

Components:
RSP5 (E3 ubiquitin-protein ligase RSP5, UniProt P39940)
BUL2 (Ubiquitin ligase-binding protein BUL2, UniProt Q03758)

EC: 2.3.2.26
Evidence: biological system reconstruction evidence based on paralogy evidence used in manual assertion (ECO:0005546)
References: PMID 25998383